MNXR180134: TR_met451_c_x

Reaction: Quercetin 3,7,3',4'-tetra-O-sulfate [side 1] = Quercetin 3,7,3',4'-tetra-O-sulfate [side 2]
Mass and charge balanced. Transport between compartments.
Compounds:
- Quercetin 3,7,3',4'-tetra-O-sulfate (MNXM12832; chebi:186471), C15H10O19S4, charge 0, SMILES O=C1C(OS(=O)(=O)O)=C(C2=CC(OS(=O)(=O)O)=C(OS(=O)(=O)O)C=C2)OC2=C1C(O)=CC(OS(=O)(=O)O)=C2

The same reaction in each source database:
- ModelSEED rxn32300 (TR_met451_c_x): quercetin 3, 7, 3', 4'-tetrasulfate [inside] = quercetin 3, 7, 3', 4'-tetrasulfate [outside]
